Probable NADPH:adrenodoxin oxidoreductase, mitochondrial (ARH1, YDR376W, UniProt P48360)

Organism: Saccharomyces cerevisiae S288C
EC: 1.18.1.6
Location: Mitochondrion matrix
General function: Involved in oxidoreductase activity
Specific function: 2 reduced ferredoxin + NADP(+) + H(+) = 2 oxidized ferredoxin + NADPH